8 reactions in ModelSEED biochemistry, ordered through shared intermediates.

1. rxn00966 | chorismate pyruvate-lyase (4-hydroxybenzoate-forming) | Chorismate => Pyruvate + 4-Hydroxybenzoate | EC 4.1.3.40
2. rxn00962 | 4-hydroxybenzoate,NADPH:oxygen oxidoreductase (3-hydroxylating) | NADPH + O2 + H+ + 4-Hydroxybenzoate => H2O + NADP + Protocatechuate | EC 1.14.13.2, 1.14.13.33
3. rxn48186 | unnamed reaction | NADPH + O2 + 2 H+ + Protocatechuate + HBr => 2 H2O + NADP + 3-bromo-4,5-dihydroxybenzoate
4. rxn42702 | unnamed reaction | NADPH + O2 + 3 H+ + HBr + 3-bromo-4,5-dihydroxybenzoate => 2 H2O + NADP + CO2 + 3,5-dibromobenzene-1,2-diol
5. rxn41808 | unnamed reaction | O2 + 2 H+ + 4 Reduced-ferredoxins + 2 3,5-dibromobenzene-1,2-diol <=> 2 H2O + HBr + 4 Oxidized-ferredoxins + 3-bromo-5-(3,5-dibromo-2-hydroxyphenoxy)benzene-1,2-diol
6. rxn43083 | unnamed reaction | O2 + 2 H+ + 4 Reduced-ferredoxins + 2 3,5-dibromobenzene-1,2-diol <=> 2 H2O + HBr + 4 Oxidized-ferredoxins + 5-bromo-3-(3,5-dibromo-2-hydroxyphenoxy)benzene-1,2-diol
7. rxn45596 | unnamed reaction | O2 + 2 H+ + 4 Reduced-ferredoxins + 2 3,5-dibromobenzene-1,2-diol <=> 2 H2O + HBr + 4 Oxidized-ferredoxins + 5-bromo-3-(2,4-dibromo-6-hydroxyphenoxy)benzene-1,2-diol
8. rxn47307 | unnamed reaction | O2 + 3 H+ + 4 Reduced-ferredoxins + 2 3,5-dibromobenzene-1,2-diol <=> 2 H2O + HBr + 4 Oxidized-ferredoxins + 3-bromo-5-(2,4-dibromo-6-hydroxyphenoxy)benzene-1,2-diol

Name of this MetaCyc pathway: polybrominated dihydroxylated diphenyl ethers biosynthesis
Classes: Halogenated Aromatic Compound Biosynthesis; Aromatic Compound Biosynthesis
Contains: 4-hydroxybenzoate biosynthesis II (bacteria)